Organism: Proteus mirabilis (strain HI4320)

Sub-pathway: UDP-4-deoxy-4-formamido-beta-L-arabinose from UDP-alpha-D-glucuronate
Step 1 of 3: Bifunctional polymyxin resistance protein ArnA, gene arnA (PMI1045), UniProt B4ETL7, EC 2.1.2.13, 1.1.1.305
  UDP-alpha-D-glucuronate + NAD(+) = UDP-beta-L-threo-pentopyranos-4-ulose + CO2 + NADH [RHEA:24702]
  UDP-4-amino-4-deoxy-beta-L-arabinose + (6R)-10-formyltetrahydrofolate = UDP-4-deoxy-4-formamido-beta-L-arabinose + (6S)-5,6,7,8-tetrahydrofolate + H(+) [RHEA:24706]
  Evidence for the pathway: by sequence model
Step 2 of 3: UDP-4-amino-4-deoxy-L-arabinose--oxoglutarate aminotransferase, gene arnB (PMI1043), UniProt B4ETL5, EC 2.6.1.87
  UDP-4-amino-4-deoxy-beta-L-arabinose + 2-oxoglutarate = UDP-beta-L-threo-pentopyranos-4-ulose + L-glutamate [RHEA:24710]
  Cofactors: pyridoxal 5'-phosphate
  Function: Catalyzes the conversion of UDP-4-keto-arabinose (UDP-Ara4O) to UDP-4-amino-4-deoxy-L-arabinose (UDP-L-Ara4N). The modified arabinose is attached to lipid A and is required for resistance to polymyxin and cationic antimicrobial peptides.
  Evidence for the pathway: by sequence model
Step 3 of 3: Bifunctional polymyxin resistance protein ArnA, gene arnA (PMI1045), UniProt B4ETL7, EC 2.1.2.13, 1.1.1.305
  UDP-alpha-D-glucuronate + NAD(+) = UDP-beta-L-threo-pentopyranos-4-ulose + CO2 + NADH [RHEA:24702]
  UDP-4-amino-4-deoxy-beta-L-arabinose + (6R)-10-formyltetrahydrofolate = UDP-4-deoxy-4-formamido-beta-L-arabinose + (6S)-5,6,7,8-tetrahydrofolate + H(+) [RHEA:24706]
  Evidence for the pathway: by sequence model

Pathway: UDP-4-deoxy-4-formamido-beta-L-arabinose biosynthesis (nucleotide-sugar biosynthesis) in Proteus mirabilis (strain HI4320).
